MNXR162370: Transport of ProValGln, Extracellular

Reaction: PMF [side 1] + Prolyl-Valyl-Glutamine [side 1] = PMF [side 2] + Prolyl-Valyl-Glutamine [side 2]
Mass and charge balanced. Transport between compartments.

The same reaction in each source database:
- BiGG PROVALGLNt (Transport of ProValGln, Extracellular): H+ [cytosol] + Prolyl-Valyl-Glutamine [cytosol] = H+ [extracellular] + Prolyl-Valyl-Glutamine [extracellular]
- VMH PROVALGLNt: h [extracellular] + Prolyl-Valyl-Glutamine [extracellular] => h [cytosol] + Prolyl-Valyl-Glutamine [cytosol]
